MID2 (midline 2)
Signalling relations curated in SPIKE. Organism: Homo sapiens.

Interacts with: GFI1B (IP) [PMID 16713569]; DYDC1 (Y2H) [PMID 16189514, 17145710]; IGBP1 (IP) [PMID 16713569]; MID1 (IP) [PMID 16713569]